TPCN2 (Homo sapiens): relations recorded in Comparative Toxicogenomics Database
This database curates links between chemicals and genes. Its gene-to-gene pairs are inferred by rule, often only because both genes are linked to the same chemical, so the cited papers may not show a direct effect.

TPCN2 has its expression controlled by NOG [PMID 27188386].
TPCN2 is affected by (-)-demecolcine [PMID 23649840]; 17alpha-ethynylestradiol [PMID 18936297, 23129252]; Arsenic [PMID 25304211]; Vincristine [PMID 23649840]; benzene [PMID 19162166]; benzo[a]pyrene [PMID 27901495]; bisphenol A [PMID 22576693, 30816183, 32156529, 32528016, 33296240, 35192832]; cisplatin [PMID 27392435]; cyclosporin A [PMID 27989131]; dorsomorphin [PMID 27188386]; entinostat [PMID 26272509, 27188386]; ethyl methanesulfonate [PMID 23649840]; formaldehyde [PMID 23649840]; methyl methanesulfonate [PMID 23649840]; ozone [PMID 35430440]; phenylmercury acetate [PMID 26272509, 27188386]; valproic acid [PMID 15901671, 23179753, 24383497, 25979313, 26272509, 27188386 and 1 more].